Globoside Fuc-Branched Forssman (t18:0)

SwissLipids class SLM:000758264.
Synonyms: alpha-D-GalNAc-(1->3)-beta-D-GalNAc-(1->3)-(alpha-L-Fuc-(1->2)-beta-D-Gal-(1->3)-beta-D-GalNAc-(1->4))-alpha-D-Gal-(1->4)-beta-D-Gal-(1->4)-beta-D-Glc-(1<->1')-ceramide(t18:0)
Parent class: Globoside Fuc-Branched Forssman
Formula: C73H127N4O43R
SMILES: [C@@H]1([C@H](O[C@@H](O[C@@H]2[C@H]([C@@H](O[C@H]3[C@H](O[C@@H](O[C@@H]4[C@H](O[C@@H](OC[C@@H]([C@@H]([C@@H](CCCCCCCCCCCCCC)O)O)NC(=O)*)[C@@H]([C@H]4O)O)CO)[C@@H]([C@H]3O)O)CO)O[C@@H]([C@@H]2O[C@@H]5O[C@@H]([C@H](O)[C@@H]([C@H]5NC(C)=O)O[C@H]6[C@@H]([C@H]([C@@H](O)[C@H](O6)CO)O)O[C@H]7[C@H]([C@@H]([C@@H]([C@@H](O7)C)O)O)O)CO)CO)O)[C@@H]([C@H]1O[C@@H]8[C@@H]([C@H]([C@@H](O)[C@H](O8)CO)O)NC(C)=O)NC(C)=O)CO)O
ChEBI: CHEBI:141195
Lipid structures in the class: 85